Ortholog: transmembrane glycoprotein NMB
KEGG ortholog K20732
Symbol: GPNMB

Diseases:
  Primary localized cutaneous amyloidosis (H01217)

Functional classification:
  KEGG Orthology (KO) > Brite Hierarchies > Protein families: genetic information processing > Membrane trafficking
  Membrane trafficking > Endocytosis > Phagocytosis > Others

Genes in model organisms:
  Homo sapiens (human): GPNMB
  Mus musculus (house mouse): Gpnmb
  Rattus norvegicus (rat): Gpnmb
  Danio rerio (zebrafish): gpnmb

References:
  Weterman MA et al. nmb, a novel gene, is expressed in low-metastatic human melanoma cell lines and xenografts. Int J Cancer 60:73-81 (1995) PMID:7814155
